SEPTIN12 (Homo sapiens): relations recorded in PhosphoSitePlus

SEPTIN12 has its phosphorylation controlled by PRKACA [PMID 28346465].